DPEP3
Organism: Homo sapiens

Complexes listed under this subunit:
1. LeukotrieneE4_byDPEP3: DPEP3 x2 [CellChatDB, CellPhoneDB, PDB; PDB:6vgr]